Pathway: L-lysine biosynthesis via DAP pathway
Organism: Shigella flexneri

Class: Amino-acid biosynthesis

Sub-pathway: (S)-tetrahydrodipicolinate from L-aspartate
Step 2 of 4: Aspartate-semialdehyde dehydrogenase, gene asd (SF3456), UniProt P0A9R1, EC 1.2.1.11
  L-aspartate 4-semialdehyde + phosphate + NADP(+) = 4-phospho-L-aspartate + NADPH + H(+) [RHEA:24284]
  Function: Catalyzes the NADPH-dependent formation of L-aspartate-semialdehyde (L-ASA) by the reductive dephosphorylation of L-aspartyl-4-phosphate.
  Evidence for the pathway: by sequence model
Step 3 of 4: 4-hydroxy-tetrahydrodipicolinate synthase, gene dapA (SF2521), UniProt P0A6L3, EC 4.3.3.7
  L-aspartate 4-semialdehyde + pyruvate = (2S,4S)-4-hydroxy-2,3,4,5-tetrahydrodipicolinate + H2O + H(+) [RHEA:34171]
  Location: Cytoplasm
  Evidence for the pathway: by sequence model
Step 4 of 4: 4-hydroxy-tetrahydrodipicolinate reductase, gene dapB (SF0028), UniProt Q83SQ9, EC 1.17.1.8
  (S)-2,3,4,5-tetrahydrodipicolinate + NAD(+) + H2O = (2S,4S)-4-hydroxy-2,3,4,5-tetrahydrodipicolinate + NADH + H(+) [RHEA:35323]
  (S)-2,3,4,5-tetrahydrodipicolinate + NADP(+) + H2O = (2S,4S)-4-hydroxy-2,3,4,5-tetrahydrodipicolinate + NADPH + H(+) [RHEA:35331]
  Location: Cytoplasm
  Function: Catalyzes the conversion of 4-hydroxy-tetrahydrodipicolinate (HTPA) to tetrahydrodipicolinate.
  Evidence for the pathway: by sequence model

Sub-pathway: LL-2,6-diaminopimelate from (S)-tetrahydrodipicolinate (succinylase route)
Step 1 of 3: 2,3,4,5-tetrahydropyridine-2,6-dicarboxylate N-succinyltransferase, gene dapD (SF0156), UniProt P0A9D9, EC 2.3.1.117
  (S)-2,3,4,5-tetrahydrodipicolinate + succinyl-CoA + H2O = (S)-2-succinylamino-6-oxoheptanedioate + CoA [RHEA:17325]
  Location: Cytoplasm
  Evidence for the pathway: by sequence model
Step 2 of 3: Acetylornithine/succinyldiaminopimelate aminotransferase, gene argD (SF3378), UniProt P59321, EC 2.6.1.11, 2.6.1.17
  N(2)-acetyl-L-ornithine + 2-oxoglutarate = N-acetyl-L-glutamate 5-semialdehyde + L-glutamate [RHEA:18049]
  N-succinyl-(2S,6S)-2,6-diaminopimelate + 2-oxoglutarate = (S)-2-succinylamino-6-oxoheptanedioate + L-glutamate [RHEA:11960]
  Cofactors: pyridoxal 5'-phosphate
  Location: Cytoplasm
  Evidence for the pathway: by sequence model
Step 3 of 3: Succinyl-diaminopimelate desuccinylase, gene dapE (SF2514), UniProt P0AED8, EC 3.5.1.18
  N-succinyl-(2S,6S)-2,6-diaminopimelate + H2O = (2S,6S)-2,6-diaminopimelate + succinate [RHEA:22608]
  Cofactors: Zn(2+), Co(2+)
  Evidence for the pathway: by sequence model
